# TBX2 (T-box transcription factor 2)

Organism: Homo sapiens
Source: CollecTRI2
Regulator class: DNA-binding transcription factor
Content: signed links from curated resources and from text mining of abstracts (ExTRI2); counts in brackets are statements of an increase or a decrease

Activated targets (24):
- AKT1 (AKT serine/threonine kinase 1): ExTRI2; PMID 26686089
- BCL2 (BCL2 apoptosis regulator): ExTRI2; PMID 28260920
- BIRC3 (baculoviral IAP repeat containing 3): ExTRI2; PMID 19216023
- CD274 (CD274 molecule): ExTRI2 (2 up, 0 down); PMID 36478592
- CDH2 (cadherin 2): ExTRI2 (2 up, 0 down); PMID 30651856, 28849151
- CEBPB (CCAAT enhancer binding protein beta): ExTRI2; PMID 24516689
- FN1 (fibronectin 1): ExTRI2; PMID 28849151
- FOXM1 (forkhead box M1): ExTRI2; PMID 30451831
- HAS2 (hyaluronan synthase 2): ExTRI2 (3 up, 0 down); PMID 19846762
- IFNG (interferon gamma): ExTRI2; PMID 16737784
- IRF1 (interferon regulatory factor 1): ExTRI2; PMID 36478592
- MMP2 (matrix metallopeptidase 2): ExTRI2; PMID 30651856
- MMP9 (matrix metallopeptidase 9): ExTRI2; PMID 30651856
- PKD1 (polycystin 1, transient receptor potential channel interacting): ExTRI2; PMID 35891763
- POSTN (periostin): ExTRI2 (2 up, 0 down); PMID 11377819
- PTN (pleiotrophin): ExTRI2; PMID 11377819
- SLC17A8 (solute carrier family 17 member 8): ExTRI2; PMID 36687561
- SRF (serum response factor): ExTRI2, GEREDB, NTNU Curated (2 up, 0 down); PMID 15591049
- TBX1 (T-box transcription factor 1): ExTRI2; PMID 22116936
- TBX5 (T-box transcription factor 5): ExTRI2; PMID 19576202
- TGFB2 (transforming growth factor beta 2): ExTRI2, GOA (5 up, 0 down); PMID 22186728, 19846762
- UTRN (utrophin): ExTRI2; PMID 28260920
- VIM (vimentin): ExTRI2; PMID 28849151
- WNT3A (Wnt family member 3A): ExTRI2; PMID 28108510

Repressed targets (51):
- ADAM10 (ADAM metallopeptidase domain 10): ExTRI2, GOA (0 up, 5 down); PMID 30599067
- BDNF (brain derived neurotrophic factor): ExTRI2; PMID 37494465
- BMP1 (bone morphogenetic protein 1): ExTRI2; PMID 32466750
- BMP4 (bone morphogenetic protein 4): ExTRI2 (1 up, 2 down); PMID 23720046, 19769959
- BMPER (BMP binding endothelial regulator): ExTRI2; PMID 30478225
- CCN4 (cellular communication network factor 4): ExTRI2, GOA; PMID 33795231, 33731112
- CCND1 (cyclin D1): ExTRI2, GOA (3 up, 1 down); PMID 26486273, 19769959
- CDH1 (cadherin 1): ExTRI2, GEREDB, NTNU Curated (0 up, 10 down); PMID 20624445, 18829543, 22844464, 28849151, 30651856, 28881763, 26825466
- CDKN1A (cyclin dependent kinase inhibitor 1A): ExTRI2, TRRUST, GOA, SIGNOR, GEREDB, NTNU Curated (0 up, 39 down); PMID 20624445, 18025091, 25211658, 20348948, 15781639, 14996726, 15459098, 16730707 and 14 more
- CDKN1B (cyclin dependent kinase inhibitor 1B): ExTRI2 (0 up, 4 down); PMID 23341776, 27720610
- CDKN2A (cyclin dependent kinase inhibitor 2A): ExTRI2, TRRUST, TFactS, GOA, SIGNOR, GEREDB, NTNU Curated, DoRothEA_A (0 up, 28 down); PMID 15300007, 20624445, 11062467, 25211658, 20348948, 15781639, 16730707, 17630961 and 7 more
- CDKN2B (cyclin dependent kinase inhibitor 2B): ExTRI2; PMID 15459098
- CDKN2D (cyclin dependent kinase inhibitor 2D): ExTRI2 (0 up, 4 down); PMID 18025091, 17700536, 17630961, 15459098
- CEBPD (CCAAT enhancer binding protein delta): GOA; PMID 28910203
- COL1A2 (collagen type I alpha 2 chain): ExTRI2, GEREDB (0 up, 3 down); PMID 17407139
- CST6 (cystatin E/M): ExTRI2 (0 up, 3 down); PMID 24742492, 35687133
- CXCL12 (C-X-C motif chemokine ligand 12): ExTRI2; PMID 30478225
- DCTN6 (dynactin subunit 6): ExTRI2; PMID 28881763
- DKK2 (dickkopf Wnt signaling pathway inhibitor 2): ExTRI2; PMID 30478225
- FRZB (frizzled related protein): ExTRI2, GOA (0 up, 2 down); PMID 27720610
- GAPDH (glyceraldehyde-3-phosphate dehydrogenase): ExTRI2, GEREDB (0 up, 2 down); PMID 9710594
- GJA1 (gap junction protein alpha 1): ExTRI2, NTNU Curated (0 up, 15 down); PMID 15354864, 12733958, 14595187, 15042700, 18285513
- GJA3 (gap junction protein alpha 3): ExTRI2 (0 up, 2 down); PMID 14595187, 18285513
- GJA5 (gap junction protein alpha 5): ExTRI2, GOA (0 up, 2 down); PMID 15459098, 15042700
- GREM1 (gremlin 1, DAN family BMP antagonist): ExTRI2 (0 up, 2 down); PMID 23633963
- IKZF2 (IKAROS family zinc finger 2): ExTRI2; PMID 36687561
- IL23A (interleukin 23 subunit alpha): ExTRI2; PMID 16912158
- IL33 (interleukin 33): ExTRI2, GOA; PMID 33795231, 33731112
- INHBE (inhibin subunit beta E): ExTRI2; PMID 32466750
- INSM1 (INSM transcriptional repressor 1): ExTRI2; PMID 35508658
- KRAS (KRas proto-oncogene, GTPase): ExTRI2; PMID 37210668
- LINC00111 (long independently transcribed non-coding RNA 111): ExTRI2; PMID 35687133
- MLIP (muscular LMNA interacting protein): ExTRI2 (0 up, 2 down); PMID 18444963
- MYCN (MYCN proto-oncogene, bHLH transcription factor): ExTRI2, NTNU Curated (1 up, 8 down); PMID 15843407, 34638504, 33410138, 30451831
- NDRG1 (N-myc downstream regulated 1): ExTRI2, NTNU Curated (1 up, 10 down); PMID 20348948, 31253870, 35687133
- NODAL (nodal growth differentiation factor): ExTRI2; PMID 32466750
- NPPA (natriuretic peptide A): ExTRI2, GOA, GEREDB (0 up, 5 down); PMID 15459098, 12023302, 15042700
- OCA2 (OCA2 melanosomal transmembrane protein): ExTRI2, GOA (0 up, 5 down); PMID 26971330
- PTEN (phosphatase and tensin homolog): ExTRI2 (0 up, 7 down); PMID 26686089, 30979887, 28881763
- RPP14 (ribonuclease P/MRP subunit p14): ExTRI2 (0 up, 5 down); PMID 20348948, 24470334, 20624445, 26686089
- SHH (sonic hedgehog signaling molecule): ExTRI2, GEREDB (0 up, 2 down); PMID 17300775, 23674600
- SHISA2 (shisa family member 2): ExTRI2; PMID 30478225
- SHISA3 (shisa family member 3): ExTRI2, GOA (0 up, 2 down); PMID 27720610
- SLIT3 (slit guidance ligand 3): ExTRI2; PMID 20941780
- SOX2 (SRY-box transcription factor 2): ExTRI2; PMID 34638504
- SUB1 (SUB1 regulator of transcription): ExTRI2; PMID 18444963
- TBX20 (T-box transcription factor 20): ExTRI2; PMID 19563797
- TCEA3 (transcription elongation factor A3): ExTRI2; PMID 31988307
- TNF (tumor necrosis factor): ExTRI2; PMID 34064060
- TYRP1 (tyrosinase related protein 1): ExTRI2, GOA (0 up, 5 down); PMID 9710594, 10480898
- VAX2 (ventral anterior homeobox 2): ExTRI2; PMID 17173667

Targets with no sign in the literature, given a negative sign by the database's default rules (9):
- MEF2C (myocyte enhancer factor 2C): ExTRI2; PMID 30223900
- CCL21 (C-C motif chemokine ligand 21): ExTRI2; PMID 34064060
- ETV4 (ETS variant transcription factor 4): ExTRI2; PMID 30223900
- CXCL5 (C-X-C motif chemokine ligand 5): ExTRI2; PMID 34064060
- PPP3CA (protein phosphatase 3 catalytic subunit alpha): ExTRI2; PMID 11377819
- ASCL1 (achaete-scute family bHLH transcription factor 1): ExTRI2; PMID 31819055
- CREB1 (cAMP responsive element binding protein 1): ExTRI2; PMID 30862685
- FOXF1 (forkhead box F1): ExTRI2; PMID 33478486
- TBX3 (T-box transcription factor 3): ExTRI2; PMID 22116936
